Pathway figure: Time Courses of Changes in Phospho- and Total- MAP Kinases in the Cochlea after Intense Noise Exposure
Paper: Time Courses of Changes in Phospho- and Total- MAP Kinases in the Cochlea after Intense Noise Exposure. Yukihide Maeda, et al. PLoS One. 2013;8(3):e58775. PMC3590164, F7
Automatic matches of the figure's words to Homo sapiens gene names (unchecked): MAPK11, MAPK14, MAPK8, JUN, MAPK10, MAPK12, MAPK13, MAPK9, RPS6KA4, MAPK3, MAP2K1, RPS6KA5, RPS6KA2, RPS6KA1, RPS6KA6, RPS6KB1, RPS6KB2, RPS6KA3, MAPK1

Caption: The phospho-MEK1/ERK1/2/p90 RSK signaling pathway was activated in the spiral ligament and in the sensory and supporting cells of the organ of Corti, with peaks at 3–6 h and independently of de novo synthesis of the protein kinases. The expression of phospho-JNK and p38 MAPK showed late upregulation in the spiral neurons at 48 h, in addition to early upregulation with peaks at 3 h after the noise trauma. Phospho-p38 MAPK and c-Jun activation was dependent on de novo synthesis of the proteins.
